Organism: Bos taurus
Type: enzyme
General function: Involved in nucleic acid binding

Associated metabolites:
Zinc

Protein: ZNF514 protein (gene ZNF514, UniProt A8QQJ5, BMDBP02300)